A compound

Pathways:
- Glucosinolate biosynthesis (map00966)

This compound is Aldoxime.
KEGG compound C23231
